Reaction: hydrazine (MNXM728383) = diazenium (MNXM739757) + 2 e(-) (MNXM861)
Not balanced or not checked.
Compounds:
- hydrazine (MNXM728383; chebi:15571), H4N2, charge 0, SMILES [H]N([H])N([H])[H]
- diazenium (MNXM739757; chebi:30094), H3N2, charge 1, SMILES [H]N=[N+]([H])[H]
- e(-) (MNXM861; chebi:10545)

The same reaction in each source database:
- KEGG: Diimine + 2 e- + 2 H+ <=> Hydrazine
- ModelSEED: 2 H+ + 2 e- + Diimine = Hydrazine

Names: reduced ferredoxin:dinitrogen oxidoreductase (ATP-hydrolysing); Reduced ferredoxin:dinitrogen oxidoreductase (ATP-hydrolysing); R04782; nitrogenase
EC numbers: 1.18.6.1 (nitrogenase)
Source identifiers: KEGG R04782, ModelSEED rxn06783
MetaNetX MNXR109112
